Compound: 3alpha,7alpha-Dihydroxy-5beta-cholestan-26-al
KEGG compound C05445

[Properties]
- Formula: C27H46O3
- Exact mass: 418.3447
- Mol weight: 418.65

[Reactions]
- 3alpha,7alpha-Dihydroxy-5beta-cholestan-26-al + NAD+ + H2O <=> 3alpha,7alpha-Dihydroxy-5beta-cholestanate + NADH + H+ (R04506, EC 1.2.1.3)
- 3alpha,7alpha,26-Trihydroxy-5beta-cholestane + NAD+ <=> 3alpha,7alpha-Dihydroxy-5beta-cholestan-26-al + NADH + H+ (R04805, EC 1.1.1.1)
- 3alpha,7alpha,26-Trihydroxy-5beta-cholestane <=> 3alpha,7alpha-Dihydroxy-5beta-cholestan-26-al (R08758, EC 1.14.15.15)
- 3alpha,7alpha-Dihydroxy-5beta-cholestan-26-al + Oxygen + 2 H+ + 2 Reduced adrenal ferredoxin <=> 3alpha,7alpha-Dihydroxy-5beta-cholestanate + H2O + 2 Oxidized adrenal ferredoxin (R08760, EC 1.14.15.15)

[Pathways]
- Primary bile acid biosynthesis (map00120)
- Metabolic pathways (map01100)

[Modules]
- Bile acid biosynthesis, cholesterol => cholate/chenodeoxycholate (M00104)

[Classification]
- Lipids > ST  Sterol lipids > ST04 Bile acids and derivatives > ST0403 C27 bile acids, alcohols, and derivatives

[Cross-references]
- PubChem: 7807
- ChEBI: 27428
- LIPIDMAPS: LMST04030162
- J-GLOBAL: J2.755.883F
